ATG10 (ATG10 autophagy related 10 homolog (S. cerevisiae))
Signalling relations curated in SPIKE. Organism: Homo sapiens.

Upstream: ATG7 activates (+) the regulation of the regulation of ATG5 by ATG12 by ATG10, acting on ATG10 [Tanida 2002, PMID 11890701] [Tanida 2001, PMID 11096062] [Mizushima 1998, PMID 9759731]
Downstream: ATG10 activates (+) the regulation of ATG5 by ATG12, acting on ATG12 [Shintani 1999, PMID 10508157] [Mizushima 2002, PMID 12482611]
Downstream: ATG10 activates (+) ATG5 by physical interaction. Atg10 act as a E2 in ubiquitin-like mechanism for conjugating Atg5 to Atg12 [Shintani 1999, PMID 10508157]
Downstream: ATG10 activates (+) ATG12. promotes ubiquitin-like reaction
ATG10 functions as E2-like for ATG12 [Shintani 1999, PMID 10508157] [Mizushima 2002, PMID 12482611] [Ohsumi 2001, PMID 11265251]
Downstream: ATG10 activates (+) the regulation of ATG16L1 by Atg5/12, acting on ATG12 [Mizushima 2002, PMID 12482611] [Shintani 1999, PMID 10508157]
Interacts with: RBBP7 (IP) [PMID 20562859]; ATG12 (Y2H) [PMID 17145710, 17353931]; CCT3 (IP) [PMID 20562859]; MCMBP (IP) [PMID 20562859]; ADSS2 (IP) [PMID 20562859]; USP7 (IP) [PMID 20562859]; HAT1 (IP) [PMID 20562859]; MAP1B (IP) [PMID 20562859]; CCT7 (IP) [PMID 20562859]; CCT2 (IP) [PMID 20562859]